Biosynthesis of BE-43547A1, BE-43547A2, BE-43547B1, BE-43547B2 and 3 more in Micromonospora sp. RV43

Organism: Micromonospora sp. RV43 (NCBI taxon 1661387)
Biosynthetic class: NRPS, Type I (thioesterases ABD52_RS02420; release by macrolactonization); PKS, Type I
Locus: NZ_LEKG01000004.1, positions 20144-63730
Annotation: completeness complete, quality questionable.

Compounds
- BE-43547A1: C30H49N3O7, 563.3571 Da; SMILES CC1C(OC(=O)CN(C(=O)/C=C/C(=C)NC(=O)CNC(=O)C(C1=O)(C)O)C)CCCCCCCCCCC(C)C; bioactivity: cytotoxic; structure evidence: NMR; Mass spectrometry; Total synthesis; database ids pubchem:9959574
- BE-43547A2: C30H49N3O7, 563.3571 Da; SMILES O=C(CNC([C@](O)(C)C1=O)=O)NC(/C=C/C(N(C)CC(O[C@@H](CCCCCCCCCCCCC)[C@@H]1C)=O)=O)=C; bioactivity: cytotoxic; structure evidence: Mass spectrometry
- BE-43547B1: C31H51N3O7, 577.3727 Da; SMILES O=C(CNC([C@](O)(C)C1=O)=O)NC(/C=C/C(N(C)CC(O[C@@H](CCCCCCCCCCC(C)CC)[C@@H]1C)=O)=O)=C; bioactivity: cytotoxic; structure evidence: Mass spectrometry
- BE-43547B2: C31H51N3O7, 577.3727 Da; SMILES O=C(CNC([C@](O)(C)C1=O)=O)NC(/C=C/C(N(C)CC(O[C@@H](CCCCCCCCCCCC(C)C)[C@@H]1C)=O)=O)=C; bioactivity: cytotoxic; structure evidence: Mass spectrometry
- BE-43547B3: C31H51N3O7, 577.3727 Da; SMILES O=C(CNC([C@](O)(C)C1=O)=O)NC(/C=C/C(N(C)CC(O[C@@H](CCCCCCCCCCCCCC)[C@@H]1C)=O)=O)=C; bioactivity: cytotoxic; structure evidence: Mass spectrometry
- BE-43547C1: C32H53N3O7, 591.3884 Da; SMILES O=C(CNC([C@](O)(C)C1=O)=O)NC(/C=C/C(N(C)CC(O[C@@H](CCCCCCCCCCCCCCC)[C@@H]1C)=O)=O)=C; bioactivity: cytotoxic; structure evidence: Mass spectrometry
- BE-43547C2: C32H53N3O7, 591.3884 Da; SMILES O=C(CNC([C@](O)(C)C1=O)=O)NC(/C=C/C(N(C)CC(O[C@@H](CCCCCCCCCCCCC(C)C)[C@@H]1C)=O)=O)=C; bioactivity: cytotoxic; structure evidence: Mass spectrometry

Genes, in cluster order
- ABD52_RS02340 (WP_047890608.1; 339 aa, - strand): NAD(P)-binding domain-containing protein. predicted role: biosynthetic, additional; domains Pyr_redox_2
- ABD52_RS02345 (WP_200905152.1; 331 aa, + strand): polyprenyl synthetase family protein. predicted role: biosynthetic; domains NapT7
- ABD52_RS02350 (WP_047890610.1; 258 aa, + strand): hypothetical protein
- ABD52_RS02355 (WP_053065262.1; 368 aa, + strand): 3-dehydroquinate synthase II
- ABD52_RS02360 (WP_082171176.1; 317 aa, + strand): UbiA family prenyltransferase
- ABD52_RS02365 (WP_047890612.1; 538 aa, + strand): class I adenylate-forming enzyme family protein. predicted role: biosynthetic, additional; domain order AMP-binding
- ABD52_RS02370 (WP_053065263.1; 256 aa, + strand): hypothetical protein
- ABD52_RS02375 (WP_053065264.1; 745 aa, + strand): MMPL family transporter. predicted role: biosynthetic, additional
- ABD52_RS02380 (WP_152748170.1; 81 aa, - strand): hypothetical protein
- ABD52_RS37315 (WP_053065266.1; 162 aa, + strand): hypothetical protein
- ABD52_RS02390 (WP_047890613.1; 158 aa, + strand): flavodoxin domain-containing protein
- ABD52_RS02395 (WP_053065267.1; 2245 aa, + strand): type I polyketide synthase. predicted role: biosynthetic; domain order CAL_domain - ACP - PKS_KS(Hybrid-KS) - PKS_AT - PKS_KR - ACP
- ABD52_RS02400 (WP_053065268.1; 997 aa, + strand): type I polyketide synthase. predicted role: biosynthetic; domain order PKS_KS(Hybrid-KS) - PKS_AT - PKS_PP
- ABD52_RS02405 (WP_053065269.1; 2143 aa, + strand): non-ribosomal peptide synthetase. predicted role: biosynthetic; domain order Condensation_LCL - AMP-binding - PCP - Condensation_LCL - AMP-binding - PCP
- ABD52_RS02410 (WP_047890614.1; 1821 aa, + strand): type I polyketide synthase. predicted role: biosynthetic; domain order PKS_KS(Hybrid-KS) - PKS_AT - PKS_DHt - PKS_KR - PKS_DH2 - PCP
- ABD52_RS02415 (WP_053065270.1; 1890 aa, + strand): non-ribosomal peptide synthetase. predicted role: biosynthetic; domain order Condensation_LCL - AMP-binding - nMT - PCP - Condensation_LCL
- ABD52_RS02420 (WP_047890615.1; 249 aa, + strand): alpha/beta fold hydrolase. predicted role: biosynthetic, additional; domain order Thioesterase
- ABD52_RS02425 (WP_047890616.1; 195 aa, - strand): TetR/AcrR family transcriptional regulator. predicted role: regulatory
- ABD52_RS02430 (WP_047890617.1; 308 aa, + strand): ABC transporter ATP-binding protein. predicted role: transport
- ABD52_RS02435 (WP_047890618.1; 519 aa, + strand): hypothetical protein

Assembly line
Module 0 on ABD52_RS02395 (PKS trans at starter): ligase - ACP
Module 1 on ABD52_RS02395 (PKS modular): ketosynthase - acyltransferase - ketoreductase (stereochemistry A) - ACP
Module 2 on ABD52_RS02400 (PKS modular): ketosynthase - acyltransferase - ACP
Module 3 on ABD52_RS02405 (NRPS type1): condensation (LCL) - adenylation selecting glycine [Structure-based inference]
Module 4 on ABD52_RS02405 (NRPS type1): condensation (LCL) - adenylation selecting serine [Structure-based inference]
Module 5 on ABD52_RS02410 (PKS modular): ketosynthase - acyltransferase - dehydratase - ketoreductase - ACP
Module 6 on ABD52_RS02415 (NRPS type1): condensation (LCL) - adenylation selecting glycine [Structure-based inference] - methyltransferase

References: PMID 26637117, PMID 28221346